Axonogenesis enabled by nexmifa Drer
Organism: Danio rerio
Type: Gene Ontology causal activity model

Activities:
1. activity of nexmifa [mutant phenotype: PMID 35431796]
   is causally upstream of or within axonogenesis [mutant phenotype: PMID 35431796]
2. activity of nexmifa [mutant phenotype: PMID 35431796]
   is causally upstream of or within swimming behavior [mutant phenotype: PMID 35431796]

Gene products: nexmifa